Organism: Magnetococcus marinus (strain ATCC BAA-1437 / JCM 17883 / MC-1)

Sub-pathway: isopentenyl diphosphate from 1-deoxy-D-xylulose 5-phosphate
Step 3 of 6: 4-diphosphocytidyl-2-C-methyl-D-erythritol kinase, gene ispE (Mmc1_0819), UniProt A0L5U5, EC 2.7.1.148
  4-CDP-2-C-methyl-D-erythritol + ATP = 4-CDP-2-C-methyl-D-erythritol 2-phosphate + ADP + H(+) [RHEA:18437]
  Evidence for the pathway: by sequence model
Step 5 of 6: 4-hydroxy-3-methylbut-2-en-1-yl diphosphate synthase (flavodoxin), gene ispG (Mmc1_3591), UniProt A0LDN3, EC 1.17.7.3
  (2E)-4-hydroxy-3-methylbut-2-enyl diphosphate + oxidized [flavodoxin] + H2O + 2 H(+) = 2-C-methyl-D-erythritol 2,4-cyclic diphosphate + reduced [flavodoxin] [RHEA:43604]
  Cofactors: [4Fe-4S] cluster
  Function: Converts 2C-methyl-D-erythritol 2,4-cyclodiphosphate (ME-2,4cPP) into 1-hydroxy-2-methyl-2-(E)-butenyl 4-diphosphate.
  Evidence for the pathway: by sequence model
Step 6 of 6: 4-hydroxy-3-methylbut-2-enyl diphosphate reductase, gene ispH (Mmc1_3428), UniProt A0LD71, EC 1.17.7.4
  isopentenyl diphosphate + 2 oxidized [2Fe-2S]-[ferredoxin] + H2O = (2E)-4-hydroxy-3-methylbut-2-enyl diphosphate + 2 reduced [2Fe-2S]-[ferredoxin] + 2 H(+) [RHEA:24488]
  dimethylallyl diphosphate + 2 oxidized [2Fe-2S]-[ferredoxin] + H2O = (2E)-4-hydroxy-3-methylbut-2-enyl diphosphate + 2 reduced [2Fe-2S]-[ferredoxin] + 2 H(+) [RHEA:24825]
  Cofactors: [4Fe-4S] cluster
  Evidence for the pathway: by sequence model

Pathway: isopentenyl diphosphate biosynthesis via DXP pathway (isoprenoid biosynthesis) in Magnetococcus marinus (strain ATCC BAA-1437 / JCM 17883 / MC-1).
